Pathway figure: Non-Canonical Programmed Cell Death in Colon Cancer
Paper: Non-Canonical Programmed Cell Death in Colon Cancer. Bingchen Pan, et al. Cancers (Basel). 2022 Jul;14(14):3309. PMC9320762, F2
Candidate Homo sapiens genes, from OCR of the figure and alias matching: GPX4, CARS1, ACSL4, IREB2, TF, TFRC, NCOA4
Candidate Mus musculus genes, from OCR of the figure and alias matching: Gpx4, Cars1, Acsl4, Ireb2, Tfrc, Ncoa4

Caption: Schematic diagram of ferroptosis pathway.
